MNXR96763: Chloride transport via bicarbonate countertransport (2:1)

Reaction: hydrogencarbonate [side 1] + 2 chloride [side 2] = hydrogencarbonate [side 2] + 2 chloride [side 1]
Mass and charge balanced. Transport between compartments.
Compounds:
- hydrogencarbonate (MNXM1094693; chebi:17544), CHO3, charge -1, SMILES [H]OC(=O)[O-]
- chloride (MNXM735978; chebi:17996), Cl, charge -1, SMILES [Cl-]

The same reaction in each source database:
- BiGG CLHCO3tex2 (Chloride transport via bicarbonate countertransport (2:1)): 2 Chloride [cytosol] + Bicarbonate [extracellular] = Bicarbonate [cytosol] + 2 Chloride [extracellular]
- Rhea 72203: hydrogencarbonate(in) + 2 chloride(out) = hydrogencarbonate(out) + 2 chloride(in)
- VMH CLHCO3tex2: Bicarbonate [cytosol] + 2 Chloride [extracellular] => Bicarbonate [extracellular] + 2 Chloride [cytosol]
